mRNA Splicing - Major Pathway
Signed pathway graph from Reactome. Organism: Homo sapiens.

Exon Junction Complex is a complex of Magoh-Y14 complex, Spliceosomal active C complex with lariat containing, 5'-end cleaved pre-mRNP:CBC complex
Ligated exon containing complex is a complex of Exon Junction Complex
PTBP1 is released or formed from Exon Junction Complex
HNRNPH1 is released or formed from Exon Junction Complex
HNRNPA2B1 is released or formed from Exon Junction Complex
RBMX is released or formed from Exon Junction Complex
HNRNPM is released or formed from Exon Junction Complex
HNRNPK is released or formed from Exon Junction Complex
HNRNPD is released or formed from Exon Junction Complex
UniProt:P14866 HNRNPL is released or formed from Exon Junction Complex
intron-containing complex is a complex of Exon Junction Complex
PCBP2 is released or formed from Exon Junction Complex
UniProt:Q15365 PCBP1 is released or formed from Exon Junction Complex
HNRNPR is released or formed from Exon Junction Complex
HNRNPA3 is released or formed from Exon Junction Complex
HNRNPA1 is released or formed from Exon Junction Complex
HNRNPA0 is released or formed from Exon Junction Complex
RNA polymerase II (phosphorylated):TFIIF complex is a complex of Exon Junction Complex
UniProt:Q00839 HNRNPU is released or formed from Exon Junction Complex
HNRNPF is released or formed from Exon Junction Complex
HNRNPH2 is released or formed from Exon Junction Complex
HNRNPC is released or formed from Exon Junction Complex
Spliceosomal B Complex is a complex of Spliceosomal A Complex, U4:U5:U6 trisnRNP complex
Spliceosomal Active C Complex is a complex of Cleavage and Polyadenylation Complex, Spliceosomal B Complex
Spliceosomal Active C Complex activates or gives rise to (+) Spliceosomal Active C Complex
Spliceosomal active C complex with lariat containing, 5'-end cleaved pre-mRNP:CBC complex is a complex of Spliceosomal Active C Complex, UPF3B
U1 snRNP is a complex of Cleavage and Polyadenylation Complex, Spliceosomal B Complex
Spliceosomal E Complex is a complex of SFRS6, SFRS2, UniProt:O43831 NFX.1, U2AF2, capped, methylated pre-mRNP:CBC complex, CD2BP2, RBM5, FUS, THOC4, SRRM1, HNRNPUL1, SFRS5, SFRS1, DHX9, RNPS1, SFRS9, SF4, U2AF1, CCAR1, U1 snRNP, SMC1A, YBX1, SFRS7, SFRS3
Spliceosomal A Complex is a complex of DHX38, Spliceosomal E Complex, DNAJC8, U2 snRNP, CDC40, SFRS11, SFRS4
U4 snRNP is a complex of Cleavage and Polyadenylation Complex, Spliceosomal B Complex

Genes (45): ALYREF, CCAR1, CD2BP2, CDC40, DHX38, DHX9, DNAJC8, FUS, HNRNPA0, HNRNPA1, HNRNPA2B1, HNRNPA3, HNRNPC, HNRNPD, HNRNPF, HNRNPH1, HNRNPH2, HNRNPK, HNRNPL, HNRNPM, HNRNPR, HNRNPU, HNRNPUL1, PCBP1, PCBP2, PTBP1, RBM5, RBMX, RNPS1, SMC1A, SRRM1, SRSF1, SRSF11, SRSF2, SRSF3, SRSF4, SRSF5, SRSF6, SRSF7, SRSF9, SUGP1, U2AF1, U2AF2, UPF3B, YBX1